The Pmf-dissipating Cannabalism Toxin SdpC (SdpC) Family (TC 9.B.139)
============================================================

Transporter Classification Database family. Class 9: Incompletely Characterized Transport Systems; subclass 9.B: Putative transport proteins. 9 transport systems.

9.B.139.1.1  The cannibalism peptide toxin, SDP (SdpC) of 202 aas and 2 TMSs, N- and C-terminal. It may be proteolytically processed to yield the active toxin which may function as a proton channel or carrier (Lamsa et al. 2012).
Example: SdpC of Bacillus subtilis [Firmicutes]
Protein: sdpC (O34344) - Sporulation delaying protein C - Bacillus subtilis (strain 168) - 2 TMS - Secreted

9.B.139.1.2  SdpC homologue of 215 aas and 2 TMSs
Example: SdpC of Streptomyces sp. Sirex AA-E [Actinobacteria]
Protein: G2NS49 - Putative uncharacterized protein - Streptomyces sp. SirexAA-E - 2 TMS

9.B.139.1.3  SdpC homologue of 223 aas and 2 TMSs
Example: SdpC homologue in Tsukamurella paurometabola [Actinobacteria]
Protein: D5UYW7 - Putative uncharacterized protein - Tsukamurella paurometabola (strain ATCC 8368 / DSM 20162 / JCM 10117 / NBRC 16120 / NCTC 13040) - 2 TMS

9.B.139.1.4  SdpC homologue of 196 aas
Example: SdpC homologue of Bacillus amyloliquefaciens [Firmicutes]
Protein: H8XH42 - Killing factor sdpC Toxic peptide sdpC - Bacillus amyloliquefaciens subsp. plantarum YAU B9601-Y2 - 1 TMS

9.B.139.1.5  SdpC homologue of 206 aas
Example: SdpC homologue of Bacillus thuringiensis [Firmicutes]
Protein: F2HGA2 - Putative uncharacterized protein - Bacillus thuringiensis serovar chinensis CT-43 - 2 TMS

9.B.139.1.6  YitM of 194 aas and 2 or 3 TMSs in a 1 (N-terminal) + 1 or 2 TMS (C-terminal) arrangement. The B.subtilis yitPOM operon is a paralog of the sdpABC operon, which produces the secreted peptide toxin SDP. Unlike sdpABC, yitPOM is induced in biofilms by the DegS-DegU two-component regulatory system. High yitPOM expression leads to the production of a secreted toxin called YIT. Expression of yitQ, which lies upstream of yitPOM, confers resistance to the YIT toxin, suggesting that YitQ is an anti-toxin protein for the YIT toxin. The alternative sigma factor SigW also contributes to YIT toxin resistance. In a mutant lacking yitQ and sigW, the YIT toxin specifically inhibits biofilm formation, and the extracellular neutral protease NprB is required for this inhibition (Kobayashi and Ikemoto 2019).
Example: YIT (YitM) of Bacillus subtilis
Protein: yitM (O06748) - Uncharacterized protein YitM - Bacillus subtilis (strain 168) - 1 TMS - Membrane / Single-pass membrane protein

9.B.139.2.1  SdpC homologue
Example: SdpC of Myxococcus xanthus [δ-Proteobacteria]
Protein: MXAN_RS32010 (Q1CXZ2) - Putative lipoprotein - Myxococcus xanthus (strain DK 1622) - 3 TMS

9.B.139.3.1  SdpC homologue of 231 aas.
Example: SdpC homologue of Corynebacterium diphtheriae [Actinobacteria]
Protein: H2GWS5 - Putative secreted protein - Corynebacterium diphtheriae (strain ATCC 27012 / C7 (beta)) - 2 TMS

9.B.139.3.2  SdpC homologue
Example: SdpC homolgue of Corynebacterium pseudogenitalium [Actinobacteria]
Protein: E2S7A3 - Putative uncharacterized protein - Corynebacterium pseudogenitalium ATCC 33035 - 1 TMS